MNXR195213: avenacosidase

Reaction: 26-Desgluco-avenacoside + D-glucose = Avenacoside + H2O
Not balanced or not checked.
EC numbers: 3.2.1.188 (avenacosidase)

The same reaction in each source database:
- SABIO-RK 15835: H2O + Avenacoside = D-Glucose + 26-Desgluco-avenacoside
